# ligand antagonist
Organism: Homo sapiens
Source: CellChatDB, functional category of intercellular communication
Parent category: ligand regulator

Members (43):
- AGRP, BMP3, CER1, CHRD, DCN, DKK1, DKK2, DKK4, DRAXIN, EMILIN1, FMOD, FRZB, FST, GREM1, GREM2, IGFBP1, IGFBP2, IGFBP3, IGFBP4, IGFBP5, IGFBP6, IL1RN, IL36RN, INHBA, INHBB, INHBC, INHBE, LEAP2, LEFTY1, LEFTY2, LTBP1, NBL1, NOG, NOTUM, SERPINF1, SFRP1, SFRP2, SFRP4, SFRP5, SOST, SOSTDC1, SPARC, WIF1